Pathway: L-asparagine biosynthesis
Organism: Escherichia coli (strain K12 / MC4100 / BW2952)

Class: Amino-acid biosynthesis

Sub-pathway: L-asparagine from L-aspartate (ammonia route)
Step 1 of 1: Aspartate--ammonia ligase, gene asnA (BWG_3435), UniProt C4ZZ22, EC 6.3.1.1
  L-aspartate + NH4(+) + ATP = L-asparagine + AMP + diphosphate + H(+) [RHEA:11372]
  Location: Cytoplasm
  Evidence for the pathway: by sequence model
